NAD+ + 4-Hydroxy-phenyl-acetaldehyde + H2O = NADH + 4-Hydroxy-phenyl-acetic acid ( Tyrosine metabolism )

Organism: Homo sapiens
Source: INOH (Pathway Commons 12) MI0032486

Steps:

(1) Oxidation/reduction
H2O + NAD+ + 4-Hydroxy-phenyl-acetaldehyde <=> NADH + 4-Hydroxy-phenyl-acetic acid
Compartment: cell
Catalysed by: ALDH3B2 | ALDH3A1 | ALDH3B1 | ALDH1A3

Genes (4): ALDH1A3, ALDH3A1, ALDH3B1, ALDH3B2